Erythroferrone inhibits the BMP/SMAD signaling pathway
Iron, the Essential Micronutrient: A Comprehensive Review of Regulatory Pathways of Iron Metabolism. Adrienn Horváth, et al. Nutrients. 2026 Jan;18(1). PMC12787992, F5

Erythroferrone inhibits the BMP/SMAD signaling pathway. If EPO production increases, ERFE synthesis also increases. Erythroferrone can inhibit BMP-RI-II and block the binding of the BMP ligand to the receptor, leading to the direct downregulation of HAMP expression

Candidate Homo sapiens genes, from OCR of the figure and alias matching: EPO, ERFE, BMP4, BMP2, BMP6, HAMP, SMAD1, SMAD5
